Pathway figure: Carotenoids in orange carrots mitigate non-alcoholic fatty liver disease progression
Paper: Carotenoids in orange carrots mitigate non-alcoholic fatty liver disease progression. Emilio Balbuena, et al. Front Nutr. 2022;9:987103. PMC9549209, F7
Possible Homo sapiens genes, matched automatically to the figure's text: ACOX1, CPT2, CD36, TG
Possible Mus musculus genes, matched automatically to the figure's text: Acox1, Cd36, Tg

Caption: Graphical representation of proposed pathway in which carotenoid-rich orange carrots alleviate NAFLD severity. Orange carrots rich in α-carotene and β-carotene combated the severity of hepatic steatosis brought on by a high-fat diet by partially inhibiting fatty acid synthesis and significantly enhancing β-oxidation proteins, due to promotion of master regulators of hepatic lipid metabolism (i.e., p-AMPK, PGC-1α, PPARα).
